Text mining of the figure suggests these Homo sapiens genes: SH3BP4, FLCN, DEPTOR

Caption: Left: The Rag sensing pathway upstream of mTORC1 signaling based on human studies. Cytosolic amino acid sensors responding to levels of Leucine, Arginine or Methionine are shown on top and inhibit Rag activation repressors or activate activators. Multi-protein complexes labeled in bold on segmented circles. Lysosomal amino acid sensors (vATP-ase and SLC38A9) and Rag heterodimer anchoring complex (Ragulator) shown on the lysosome. The Rag complex integrates signals from nutrient sensors in addition to growth factors (FLCN/FNIP1) resulting in modifications to its GTP/GDP bound state. Active state RagA-RagC bind Raptor effectively recruiting TORC1. Note: The Rag protein dimer are overlapping on the human diagram as they perform the same function. This dimer consists either of RagA with RagC or of RagB with RagD. Right: Multiple sequence alignment of human, wildtype and cutaneous Leishmania RagC proteins with domain structure labeled on the human RagC sequence with GTPase domain (blue) and C-terminal Roadblock domain (green). The R231C polymorphism identified in the cutaneous isolate is highlighted in red. Sequence identity is marked with (*), sequence similarity is marked with (:).
Paper: Evidence that a naturally occurring single nucleotide polymorphism in the RagC gene of Leishmania donovani contributes to reduced virulence. Patrick Lypaczewski, et al. PLoS Negl Trop Dis. 2021 Feb;15(2):e0009079. PMC7901767, F1
Pathway figure: Evidence that a naturally occurring single nucleotide polymorphism in the RagC gene of Leishmania donovani contributes to reduced virulence
